iCN718: Lysine degradation
Organism: Acinetobacter baumannii AYE
5 reactions and 4 genes.

reaction | equation | compartment | EC | gene rule | PMID
OGDE1 | 2 Oxoadipate + Lipoamide C8H15NOS2 → S-Glutaryldihydrolipoamide + CO2 | cytosol | - | ABAYE_RS04435 | -
GLCOASYNT: Glutaryl CoAdihydrolipoamide S succinyltransferase | S-Glutaryldihydrolipoamide + CoA ⇌ Dihydrolipoamide C8H17NOS2 + Glutaryl-CoA mitochondria | cytosol | 2.3.1.61 | ABAYE_RS04440 | -
GCDH | Glutaryl-CoA mitochondria ⇌ Crotonoyl-CoA + CO2 | cytosol | - | ABAYE_RS15425 | -
ALDH_1 | H2O + (S)-Methylmalonate semialdehyde + NAD+ ⇌ 2 H+ + Methylmalonate + NADH | cytosol | - | - | -
ABSD | L-Lysine + NADPH + O2 ⇌ NADP+ + Nhlys | cytosol | - | ABAYE_RS05910 | -

Genes: ABAYE_RS04435, ABAYE_RS04440, ABAYE_RS15425, ABAYE_RS05910